Text mining of the figure suggests these Homo sapiens genes: EBF2, EBF1, CCR1, BAK1

Caption: The involvement of miRNAs and their predicted targets into plant hormone signaling pathways in sugarcane response to cold stress. The miR3440-ETR, miR4993-CTR1, miR164/3711-EBF1/2 were involved in the ethylene signal pathway which is related to the fruit ripening senescence. miR6443-CRE, nov-miR20-A-ARRs were involved in the cytokinine signal pathway which is related to the cell division shoot initiation. miR5054-BRI1, miR165/414-BAK1, miR5671-TCH4 are involved in the brassinostercid signal pathway which is related to cell elongation and cell division. miR5054/414-GID1, miR6214-DELLA are involved in the gibberellin signal pathway which is related to stem ABF growth and induced germination. miR2660-PP2C, miR854-SnRK2/ABF, miR2665-ABF are involved in ABA signal pathway which is related to stomatal closure and seed dormancy. miR5221-AUX1, miR393-TIR1, miR160/167-ARF, miR6190-SAUR, miR5671-GH3, miR4993-AUX/IAA are involved in auxin signal pathway which is related to cell enlargement and plant growth. miR169/1441-MYC2 are involved in jasmonic acid signal pathway which is related to senescence and stress response
Paper: miRNA alteration is an important mechanism in sugarcane response to low-temperature environment. Yuting Yang, et al. BMC Genomics. 2017;18:833. PMC5661916, F6
Pathway figure: MiRNAs and their predicted targets into plant hormone signaling pathways in sugarcane response to cold stress
